Signaling pathways which CD44 regulates
CD44 as a tumor biomarker and therapeutic target. Hanxiao Xu, et al. Exp Hematol Oncol. 2020;9:36. PMC7727191, F3

Signaling pathways which CD44 regulates. CD44v6 can enroll ERM proteins which can interact with VEGFR, contributing angiogenesis. CD44 activates AKT to promote the phosphorylation and nuclear translocation of MDM2, which blocks p53 genomic surveillance response. Subsequently, damaged hepatocytes escape from p53-mediated death, and carcinogen-induced mutations are maintained and transferred from parental cells to daughter cells, ultimately contributing to tumorigenesis. The combination of HA and CD44v6 promotes the phosphorylation of intracellular domain of CD44v6, which then activates Ras and FAK via Src and activates MAPK/ERK signaling. CD44v6 in combination with HA also promotes the PI3K/Akt signaling pathway and increases apoptosis. The intracellular tail of CD44v6 increases MMP2 and MMP9, which degrades ECM and promotes maturation of TGFβ. After binding to its receptor, TGFβ stabilizes β-catenin intracellularly via Smad3 together with activated Akt. Nucleus β-catenin stabilization enhances the expression of EMT-related genes and the gene encoding CD44v6. CD44v6 up-regulation enhances the expression of HA synthase genes, which promotes HA production. CD44 contributes to the dissociation of E-cadherin and β-catenin through suppression of E-cadherin, and then β-catenin translocates to nucleus

Candidate Homo sapiens genes, from OCR of the figure and alias matching: CD44, MMP2, MMP9, SRC, MDM2, SMAD3, CTNNB1
